Pathway figure: F igure  8.—
Paper: Proofreading and Secondary Structure Processing Determine the Orientation Dependence of CAG·CTG Trinucleotide Repeat Instability in Escherichia coli. Rabaab Zahra, et al. Genetics. 2007 May;176(1):27-41. PMC1893049, F8

Caption: Model for orientation-dependent replicative instability DNA synthesis arrests within a CAG or CTG repeat array (see DNA structure 1) and strand slippage occurs either accompanied (b) or not (c) with stable secondary structure formation (a). A template containing CAG repeats will form less stable secondary structures (see DNA structure 2) and so primarily will adopt “deletion pathway A” whereas a template with CTG repeats will form more stable secondary structures (see DNA structure 3 and DNA structure 4) and so primarily will adopt “deletion pathway B.” Some interconversion between well-folded and less well-folded structures (and between differently folded structures, not shown) may also be possible (interchange d). The observation that orientation dependence of repeat instability is lost in a dnaQ mutant implies that the initiation of slippage is independent of whether the template contains CAG or CTG repeats. This has the further implication that initiation of slippage occurs independently of the potential of the strand to form stable secondary structures. The requirement for the presence of SbcCD for loss of orientation dependence in a dnaQ mutant implies that SbcCD ensures the efficient processing of slippage intermediates initiated on both CAG and CTG repeats. Orientation dependence is generated by poor proofreading of the CTG template strand. In the model, this is envisaged to be because 3′–5′ exonucleolytic proofreading does not remove a secondary structure if it is present (compare f with e) and so new synthesis has the potential to slip again on such a template (DNA structure 3 to DNA structure 4). In the absence of proofreading, intermediates with stable structures are committed to deletion (whether or not SbcCD is present) while intermediates with less stable secondary structures can escape through an inefficient disassembly pathway (g) that is significant only in the absence of SbcCD (and of proofreading).
